N-carbamoyl-L-aspartate(2-)
Type: small molecule
Organism: Homo sapiens
Identifier: CHEBI:32814

Targets:
- N-carbamoyl-L-aspartate(2-) (small molecule) up-regulates the quantity of (S)-dihydroorotate (small molecule) as its precursor. PMID 28552578